One subsystem of iEC1349_Crooks, a genome-scale metabolic model of Escherichia coli ATCC 8739: 1 reaction and 1 gene.
The model file names no subsystems; reactions are grouped by the subsystem or pathway that their identifiers have in BiGG, VMH, KEGG or MetaCyc, so a group may be only a fragment of its pathway.

1. 3 4 dihydroxyphenylacetate 2 3 dioxygenase, EC 1.13.11.15
   3-4-Dihydroxyphenylacetate + O2 → 2-Hydroxy-5-carboxymethylmuconate-Semialdehyde + H+  (cytosol)
   Genes: ECOLC_RS19910

Subsystem: 4 hydroxyphenylacetate catabolism